Reaction: 2-Chloro-trans-cinnamate + NH4(+) = 2-Chloro-L-phenylalanine
Mass and charge balanced.
Compounds:
- 2-Chloro-trans-cinnamate (MNXM164124; sabiorkM:26718), C9H6ClO2, charge -1, SMILES O=C([O-])/C=C/C1=CC=CC=C1Cl
- NH4(+) (MNXM729302; chebi:28938), H4N, charge 1, SMILES [H][N+]([H])([H])[H]
- 2-Chloro-L-phenylalanine (MNXM165881; chebi:180523), C9H10ClNO2, charge 0, SMILES N[C@@H](CC1=C(Cl)C=CC=C1)C(=O)O

The same reaction in each source database:
- SABIO-RK: 2-Chloro-L-phenylalanine = NH3 + 2-Chloro-trans-cinnamate

Names: phenylalanine ammonia-lyase
EC numbers: 4.3.1.24 (phenylalanine ammonia-lyase)
Source identifiers: SABIO-RK 11592
MetaNetX MNXR130625
